Members of one enzyme class:

- gamma-butyrobetaine dioxygenase. 4-(trimethylamino)butanoate + 2-oxoglutarate + O2 = carnitine + succinate + CO2
- procollagen-proline 4-dioxygenase. L-prolyl-[collagen] + 2-oxoglutarate + O2 = trans-4-hydroxy-L-prolyl-[collagen] + succinate + CO2
- pyrimidine-deoxynucleoside 2'-dioxygenase. 2'-deoxyuridine + 2-oxoglutarate + O2 = uridine + succinate + CO2
- procollagen-lysine 5-dioxygenase. L-lysyl-[collagen] + 2-oxoglutarate + O2 = (5R)-5-hydroxy-L-lysyl-[collagen] + succinate + CO2
- Transferred entry: 1.14.11.6 (thymine dioxygenase)
- thymine dioxygenase. thymine + 3 2-oxoglutarate + 3 O2 = uracil 5-carboxylate + 3 succinate + 3 CO2 + H2O + H(+)
- procollagen-proline 3-dioxygenase. L-prolyl-[collagen] + 2-oxoglutarate + O2 = trans-3-hydroxy-L-prolyl-[collagen] + succinate + CO2
- trimethyllysine dioxygenase. N(6),N(6),N(6)-trimethyl-L-lysine + 2-oxoglutarate + O2 = (3S)-3-hydroxy-N(6),N(6),N(6)-trimethyl-L-lysine + succinate + CO2
- flavanone 3-dioxygenase. a (2S)-flavan-4-one + 2-oxoglutarate + O2 = a (2R,3R)-dihydroflavonol + succinate + CO2
- pyrimidine-deoxynucleoside 1'-dioxygenase. 2'-deoxyuridine + 2-oxoglutarate + O2 = 2-deoxy-D-ribono-1,4-lactone + uracil + succinate + CO2
- hyoscyamine (6S)-dioxygenase. L-hyoscyamine + 2-oxoglutarate + O2 = (6S)-6-hydroxyhyoscyamine + succinate + CO2
- gibberellin-44 dioxygenase. gibberellin A44 + 2-oxoglutarate + O2 = gibberellin A19 + succinate + CO2 + H2O
- gibberellin 2beta-dioxygenase. gibberellin A1 + 2-oxoglutarate + O2 = gibberellin A8 + succinate + CO2
- Transferred entry: 1.14.20.13 (6beta-hydroxyhyoscyamine epoxidase)
- gibberellin 3beta-dioxygenase. gibberellin A20 + 2-oxoglutarate + O2 = gibberellin A1 + succinate + CO2
- peptide-aspartate beta-dioxygenase. L-aspartyl-[protein] + 2-oxoglutarate + O2 = 3-hydroxy-L-aspartyl-[protein] + succinate + CO2
- taurine dioxygenase. taurine + 2-oxoglutarate + O2 = aminoacetaldehyde + sulfite + succinate + CO2 + H(+)
- phytanoyl-CoA dioxygenase. phytanoyl-CoA + 2-oxoglutarate + O2 = 2-hydroxyphytanoyl-CoA + succinate + CO2
- Transferred entry: 1.14.20.4 (anthocyanidin synthase)
- deacetoxyvindoline 4-hydroxylase. deacetoxyvindoline + 2-oxoglutarate + O2 = 4-O-deacetylvindoline + succinate + CO2
- clavaminate synthase. (1) deoxyamidinoproclavaminate + 2-oxoglutarate + O2 = amidinoproclavaminate + succinate + CO2. (2) proclavaminate + 2-oxoglutarate + O2 = dihydroclavaminate + succinate + CO2 + H2O. (3) dihydroclavaminate + 2-oxoglutarate + O2 = clavaminate + succinate + CO2 + H2O
- Transferred entry: 1.14.20.5 (flavone synthase I)
- Transferred entry: 1.14.20.6 (flavonol synthase)
- 2'-deoxymugineic-acid 2'-dioxygenase. 2'-deoxymugineate + 2-oxoglutarate + O2 = mugineate + succinate + CO2
- mugineic-acid 3-dioxygenase. (1) mugineate + 2-oxoglutarate + O2 = 3-epihydroxymugineate + succinate + CO2 + H(+). (2) 2'-deoxymugineate + 2-oxoglutarate + O2 = 3-epihydroxy-2'-deoxymugineate + succinate + CO2 + H(+)
- deacetoxycephalosporin-C hydroxylase. deacetoxycephalosporin C + 2-oxoglutarate + O2 = deacetylcephalosporin C + succinate + CO2
- [histone H3]-dimethyl-L-lysine(36) demethylase. N(6),N(6)-dimethyl-L-lysyl(36)-[histone H3] + 2 2-oxoglutarate + 2 O2 = L-lysyl(36)-[histone H3] + 2 formaldehyde + 2 succinate + 2 CO2
- proline 3-hydroxylase. L-proline + 2-oxoglutarate + O2 = cis-3-hydroxy-L-proline + succinate + CO2
- hypoxia-inducible factor-proline dioxygenase. L-prolyl-[hypoxia-inducible factor alpha subunit] + 2-oxoglutarate + O2 = trans-4-hydroxy-L-prolyl-[hypoxia-inducible factor alpha subunit] + succinate + CO2
- hypoxia-inducible factor-asparagine dioxygenase. L-asparaginyl-[hypoxia-inducible factor alpha subunit] + 2-oxoglutarate + O2 = (3S)-3-hydroxy-L-asparaginyl-[hypoxia-inducible factor alpha subunit] + succinate + CO2
- thebaine 6-O-demethylase. thebaine + 2-oxoglutarate + O2 = neopinone + formaldehyde + succinate + CO2
- codeine 3-O-demethylase. codeine + 2-oxoglutarate + O2 = morphine + formaldehyde + succinate + CO2
- DNA oxidative demethylase. a methylated nucleobase within DNA + 2-oxoglutarate + O2 = a nucleobase within DNA + formaldehyde + succinate + CO2
- Transferred entry: 1.14.20.7 (2-oxoglutarate/L-arginine monooxygenase/decarboxylase (succinate-forming))
- 1-deoxypentalenic acid 11beta-hydroxylase. 1-deoxypentalenate + 2-oxoglutarate + O2 = 1-deoxy-11beta-hydroxypentalenate + succinate + CO2
- pentalenolactone F synthase. pentalenolactone D + 2 2-oxoglutarate + 2 O2 = pentalenolactone F + 2 succinate + 2 CO2 + H2O
- kanamycin B dioxygenase. kanamycin B + 2-oxoglutarate + O2 = 2'-dehydrokanamycin A + succinate + NH4(+) + CO2
- verruculogen synthase. fumitremorgin B + 2-oxoglutarate + AH2 + 2 O2 = verruculogen + succinate + A + CO2 + H2O
- L-asparagine oxygenase. L-asparagine + 2-oxoglutarate + O2 = (2S,3S)-3-hydroxyasparagine + succinate + CO2
- enduracididine beta-hydroxylase. L-enduracididine + 2-oxoglutarate + O2 = (3S)-3-hydroxy-L-enduracididine + succinate + CO2
- L-arginine hydroxylase. L-arginine + 2-oxoglutarate + O2 = (2S,3S)-hydroxyarginine + succinate + CO2
- tRNA(Phe) (7-(3-amino-3-carboxypropyl)wyosine(37)-C(2))-hydroxylase. 7-[(3S)-3-amino-3-carboxypropyl]wyosine(37) in tRNA(Phe) + 2-oxoglutarate + O2 = 7-(2-hydroxy-3-amino-3-carboxypropyl)wyosine(37) in tRNA(Phe) + succinate + CO2
- (S)-dichlorprop dioxygenase (2-oxoglutarate). (1) (S)-2-(4-chloro-2-methylphenoxy)propanoate + 2-oxoglutarate + O2 = 2-methyl-4-chlorophenol + pyruvate + succinate + CO2. (2) (S)-(2,4-dichlorophenoxy)propanoate + 2-oxoglutarate + O2 = 2,4-dichlorophenol + pyruvate + succinate + CO2
- (R)-dichlorprop dioxygenase (2-oxoglutarate). (1) (R)-2-(4-chloro-2-methylphenoxy)propanoate + 2-oxoglutarate + O2 = 2-methyl-4-chlorophenol + pyruvate + succinate + CO2. (2) (R)-(2,4-dichlorophenoxy)propanoate + 2-oxoglutarate + O2 = 2,4-dichlorophenol + pyruvate + succinate + CO2
- L-isoleucine 4-hydroxylase. L-isoleucine + 2-oxoglutarate + O2 = (4S)-4-hydroxy-L-isoleucine + succinate + CO2
- 2-aminoethylphosphonate dioxygenase. (2-aminoethyl)phosphonate + 2-oxoglutarate + O2 = (1R)-(2-amino-1-hydroxyethyl)phosphonate + succinate + CO2
- [50S ribosomal protein L16]-arginine 3-hydroxylase. L-arginyl-[ribosomal protein uL16] + 2-oxoglutarate + O2 = (3R)-3-hydroxy-L-arginyl-[ribosomal protein uL16] + succinate + CO2
- xanthine dioxygenase. xanthine + 2-oxoglutarate + O2 = urate + succinate + CO2
- uridine-5'-phosphate dioxygenase. UMP + 2-oxoglutarate + O2 = uridine-5'-aldehyde + succinate + CO2 + phosphate
- Transferred entry: 1.14.20.8 ((-)-deoxypodophyllotoxin synthase)
- DNA N(6)-methyladenine demethylase. an N(6)-methyl-2'-deoxyadenosine in DNA + 2-oxoglutarate + O2 = a 2'-deoxyadenosine in DNA + formaldehyde + succinate + CO2
- validamycin A dioxygenase. validamycin A + 2-oxoglutarate + O2 = validamycin B + succinate + CO2 + H(+)
- mRNA N(6)-methyladenine demethylase. an N(6)-methyladenosine in mRNA + 2-oxoglutarate + O2 = an adenosine in mRNA + formaldehyde + succinate + CO2
- mRNA N(1)-methyladenine demethylase. an N(1)-methyladenosine in mRNA + 2-oxoglutarate + O2 = an adenosine in mRNA + formaldehyde + succinate + CO2
- ectoine hydroxylase. L-ectoine + 2-oxoglutarate + O2 = 5-hydroxyectoine + succinate + CO2
- L-proline cis-4-hydroxylase. L-proline + 2-oxoglutarate + O2 = cis-4-hydroxy-L-proline + succinate + CO2
- L-proline trans-4-hydroxylase. L-proline + 2-oxoglutarate + O2 = trans-4-hydroxy-L-proline + succinate + CO2
- ornithine lipid ester-linked acyl 2-hydroxylase. an N(2)-[(3R)-3-(2-saturated-acyloxy)acyl]-L-ornithine lipid + 2-oxoglutarate + O2 = a 2-hydroxyornithine lipid + succinate + CO2
- 2,4-dihydroxy-1,4-benzoxazin-3-one-glucoside dioxygenase. DIBOA beta-D-glucoside + 2-oxoglutarate + O2 = TRIBOA beta-D-glucoside + succinate + CO2
- scopoletin 8-hydroxylase. scopoletin + 2-oxoglutarate + O2 = fraxetin + succinate + CO2
- feruloyl-CoA 6-hydroxylase. (E)-feruloyl-CoA + 2-oxoglutarate + O2 = (E)-6-hydroxyferuloyl-CoA + succinate + CO2
- trans-4-coumaroyl-CoA 2'-hydroxylase. (E)-4-coumaroyl-CoA + 2-oxoglutarate + O2 = (E)-2,4-dihydroxycinnamoyl-CoA + succinate + CO2
- peptidyl-lysine (3S)-dioxygenase. L-lysyl-[protein] + 2-oxoglutarate + O2 = (3S)-3-hydroxy-L-lysyl-[protein] + succinate + CO2
- glutarate dioxygenase. glutarate + 2-oxoglutarate + O2 = (S)-2-hydroxyglutarate + succinate + CO2
- [histone H3]-dimethyl-L-lysine(9) demethylase. N(6),N(6)-dimethyl-L-lysyl(9)-[histone H3] + 2 2-oxoglutarate + 2 O2 = L-lysyl(9)-[histone H3] + 2 formaldehyde + 2 succinate + 2 CO2
- [histone H3]-trimethyl-L-lysine(9) demethylase. N(6),N(6),N(6)-trimethyl-L-lysyl(9)-[histone H3] + 2 2-oxoglutarate + 2 O2 = N(6)-methyl-L-lysyl(9)-[histone H3] + 2 formaldehyde + 2 succinate + 2 CO2
- [histone H3]-trimethyl-L-lysine(4) demethylase. N(6),N(6),N(6)-trimethyl-L-lysyl(4)-[histone H3] + 3 2-oxoglutarate + 3 O2 = L-lysyl(4)-[histone H3] + 3 formaldehyde + 3 succinate + 3 CO2
- [histone H3]-trimethyl-L-lysine(27) demethylase. N(6),N(6),N(6)-trimethyl-L-lysyl(27)-[histone H3] + 2 2-oxoglutarate + 2 O2 = N(6)-methyl-L-lysyl(27)-[histone H3] + 2 formaldehyde + 2 succinate + 2 CO2
- [histone H3]-trimethyl-L-lysine(36) demethylase. N(6),N(6),N(6)-trimethyl-L-lysyl(36)-[histone H3] + 2 2-oxoglutarate + 2 O2 = N(6)-methyl-L-lysyl(36)-[histone H3] + 2 formaldehyde + 2 succinate + 2 CO2
- 7-deoxycylindrospermopsin hydroxylase. (1) 7-deoxycylindrospermopsin + 2-oxoglutarate + O2 = cylindrospermopsin + succinate + CO2. (2) 7-deoxycylindrospermopsin + 2-oxoglutarate + O2 = 7-epi-cylindrospermopsin + succinate + CO2
- methylphosphonate hydroxylase. methylphosphonate + 2-oxoglutarate + O2 = hydroxymethylphosphonate + succinate + CO2
- [2-(trimethylamino)ethyl]phosphonate dioxygenase. [2-(trimethylamino)ethyl]phosphonate + 2-oxoglutarate + O2 = [(1R)-1-hydroxy-2-(trimethylamino)ethyl]phosphonate + succinate + CO2
- [protein]-arginine 3-hydroxylase. L-arginyl-[protein] + 2-oxoglutarate + O2 = (3R)-3-hydroxy-L-arginyl-[protein] + succinate + CO2
- L-isoleucine 3(1)-dioxygenase. L-isoleucine + 2-oxoglutarate + O2 = 3(1)-hydroxy-L-isoleucine + succinate + CO2
- 3(1)-hydroxy-L-isoleucine 4-dioxygenase. 3(1)-hydroxy-L-isoleucine + 2-oxoglutarate + O2 = (4S)-3(1),4-dihydroxy-L-isoleucine + succinate + CO2
- L-glutamate 3(R)-hydroxylase. L-glutamate + 2-oxoglutarate + O2 = (3R)-3-hydroxy-L-glutamate + succinate + CO2
- alkyl sulfatase. a primary linear alkyl sulfate ester + 2-oxoglutarate + O2 = an aldehyde + sulfate + succinate + CO2 + H(+)
- (R)-3-[(carboxymethyl)amino]fatty acid dioxygenase/decarboxylase. a (3R)-3-[(carboxymethyl)amino]fatty acid + 2 2-oxoglutarate + 2 O2 = a (3R)-3-isocyanyl-fatty acid + 2 succinate + 3 CO2 + 2 H2O
- protein-L-histidine (3S)-3-hydroxylase. L-histidyl-[protein] + 2-oxoglutarate + O2 = (3S)-3-hydroxy-L-histidyl-[protein] + succinate + CO2
- methylcytosine dioxygenase. (1) a 5-methyl-2'-deoxycytidine in DNA + 2-oxoglutarate + O2 = a 5-hydroxymethyl-2'-deoxycytidine in DNA + succinate + CO2. (2) a 5-hydroxymethyl-2'-deoxycytidine in DNA + 2-oxoglutarate + O2 = a 5-formyl-2'-deoxycytidine in DNA + succinate + CO2 + H2O. (3) a 5-formyl-2'-deoxycytidine in DNA + 2-oxoglutarate + O2 = a 5-carboxyl-2'-deoxycytidine in DNA + succinate + CO2 + H(+)
- (-)-cyclopenine synthase. (1) (-)-cyclopeptine + 2-oxoglutarate + O2 = (Z)-dehydrocyclopeptine + succinate + CO2 + H2O. (2) (Z)-dehydrocyclopeptine + 2-oxoglutarate + O2 = (-)-cyclopenine + succinate + CO2
- 5-dehydro-6-demethoxyfumagillol dioxygenase. 5-dehydro-6-demethoxyfumagillol + 2-oxoglutarate + O2 = 5-dehydro-6-demethoxy-6-hydroxyfumagillol + succinate + CO2
- Transferred entry: 1.14.11.39 (L-asparagine oxygenase)
- Transferred entry: 1.14.11.80 (methylcytosine dioxygenase)
- Transferred entry: 1.14.11.56 (L-proline cis-4-hydroxylase)
- ankyrin-repeat-histidine dioxagenase. (1) L-histidyl-[ankyrin-repeat domain protein] + 2-oxoglutarate + O2 = (3S)-3-hydroxy-L-histidyl-[ankyrin-repeat domain protein] + succinate + CO2. (2) L-asparaginyl-[ankyrin-repeat domain protein] + 2-oxoglutarate + O2 = (3S)-3-hydroxy-L-asparaginyl-[ankyrin-repeat domain protein] + succinate + CO2. (3) L-aspartyl-[ankyrin-repeat domain protein] + 2-oxoglutarate + O2 = (3S)-3-hydroxy-L-aspartyl-[ankyrin-repeat domain protein] + succinate + CO2

These make up enzyme class EC 1.14.11.-: Oxidoreductases > Acting on paired donors, with incorporation or reduction of molecular oxygen. The oxygen incorporated need not be derived from O2 > With 2-oxoglutarate as one donor, and incorporation of one atom each of oxygen into both donors.
